RHEA:69803: benzoate + ATP + H(+) = benzoyl-AMP + diphosphate

Participants:
- benzoate: CHEBI:16150; formula C7H5O2, charge -1; SMILES O=C([O-])c1ccccc1
- ATP [ATP(4−)]: CHEBI:30616; formula C10H12N5O13P3, charge -4; SMILES Nc1ncnc2c1ncn2[C@@H]1O[C@H](COP(=O)([O-])OP(=O)([O-])OP(=O)([O-])[O-])[C@@H](O)[C@H]1O
- H(+) [hydron]: CHEBI:15378; formula H, charge 1; SMILES [H+]
- benzoyl-AMP [benzoyl-AMP(1−)]: CHEBI:149705; formula C17H17N5O8P, charge -1; SMILES Nc1ncnc2c1ncn2[C@@H]1O[C@H](COP(=O)([O-])OC(=O)c2ccccc2)[C@@H](O)[C@H]1O
- diphosphate [diphosphate(3−)]: CHEBI:33019; formula HO7P2, charge -3; SMILES O=P([O-])([O-])OP(=O)([O-])O
Reaction SMILES (left to right): O=C([O-])C1=CC=CC=C1.NC1=NC=NC2=C1N=CN2[C@@H]1O[C@H](COP(=O)([O-])OP(=O)([O-])OP(=O)([O-])[O-])[C@@H](O)[C@H]1O.[H+]>>NC1=NC=NC2=C1N=CN2[C@@H]1O[C@H](COP(=O)([O-])OC(=O)C2=CC=CC=C2)[C@@H](O)[C@H]1O.O=P([O-])([O-])OP(=O)([O-])O
Status: approved, chemically balanced.
Comment: RHEA:69803 part of RHEA:10132
Specific form of: a carboxylate + ATP + H(+) = an acyl-AMP + diphosphate (RHEA:56896)

Literature: PMID:34260306
